Model for the role of specific acyl-CoA oxidase homo- and heterodimers in the biosynthetic pathway of (omega-1)-ascarosides (A) and omega-ascarosides (B)
Acyl-CoA oxidase complexes control the chemical message produced by Caenorhabditis elegans. Xinxing Zhang, et al. Proc Natl Acad Sci U S A. 2015 Mar 31;112(13):3955-3960. PMC4386371, F5

Model for the role of specific acyl-CoA oxidase homo- and heterodimers in the biosynthetic pathway of (ω-1)-ascarosides (A) and ω-ascarosides (B). Dauer pheromone ascarosides are boxed. Dotted arrows and enzymes that appear in gray indicate hypothetical steps and activities that have not yet been verified experimentally.

Automatic matches of the figure's words to Homo sapiens gene names (unchecked): ACOX1, ACOX2, C9, ACOX3, C3, C6
